Thyroid hormone resistance syndrome
KEGG disease H00249
Category: Endocrine and metabolic disease

Thyroid hormone resistance syndrome, which inherits in either autosomal dominant or recessive manner, is characterized by reduced end-organ responsiveness to thyroid hormone. It is caused by mutations in the gene of thyroid hormone receptor and the locations of the mutations in the gene are associated with the phenotypes, such as generalized resistance, pituitary selective resistance.

[Genes]
* THRB (thyroid hormone receptor beta)

[Pathways]
* Neuroactive ligand-receptor interaction (hsa04080)
* Thyroid hormone signaling pathway (hsa04919)

[Networks]
* TRH-TSH-TH signaling (nt06322)

[Subgroups]
* Generalized thyroid hormone resistance
* Refetoff syndrome
* Selective pituitary thyroid hormone resistance

[Classification]
* Human diseases in ICD-11 classification > 05 Endocrine, nutritional or metabolic diseases > Endocrine diseases > Disorders of the thyroid gland or thyroid hormones system > 5A00  Hypothyroidism
* Pathway-based classification of diseases > Endocrine system > nt06322  TRH-TSH-TH signaling

[Cross-references]
* ICD-11: 5A00.01
* MeSH: D018382 C564154
* OMIM: 188570 274300 145650

[References]
* Olateju TO and Vanderpump MP. Thyroid hormone resistance. Ann Clin Biochem 43:431-40 (2006) doi:10.1258/000456306778904678
* Cheng SY. Thyroid hormone receptor mutations and disease: beyond thyroid hormone resistance. Trends Endocrinol Metab 16:176-82 (2005) doi:10.1016/j.tem.2005.03.008
